Curated chemical-gene interactions, Comparative Toxicogenomics Database
Organism: Homo sapiens

The compound results in increased expression of mRNA:
- CYP1A1, CYP1B1, F3 (PMID 30324315)
- SLC10A1 (PMID 30639138)

The compound affects the localization of protein:
- AHR, NFKB1, RELA (PMID 30324315)

The compound results in increased expression of protein:
- F3 (PMID 30324315)

Interactions in context:
- the compound inhibits the reaction [ABCC4 protein results in increased export of Methotrexate] (PMID 21483698)
- 2-methyl-2H-pyrazole-3-carboxylic acid (2-methyl-4-o-tolylazophenyl)amide inhibits the reaction [the compound affects the localization of AHR protein] (PMID 30324315)
- AHR protein affects the reaction [the compound affects the localization of NFKB1 protein] (PMID 30324315)
- AHR protein affects the reaction [the compound results in increased expression of F3 mRNA] (PMID 30324315)
- AHR protein affects the reaction [the compound results in increased expression of F3 protein] (PMID 30324315)
- the compound promotes the reaction [AHR protein binds to CYP1A1 promoter] (PMID 30324315)
- the compound promotes the reaction [AHR protein binds to CYP1B1 promoter] (PMID 30324315)
- the compound results in increased activity of [AHR protein binds to ARNT protein] (PMID 9407059)
- 2-methyl-2H-pyrazole-3-carboxylic acid (2-methyl-4-o-tolylazophenyl)amide inhibits the reaction [the compound results in increased expression of CYP1A1 mRNA] (PMID 30324315)
- 2-methyl-2H-pyrazole-3-carboxylic acid (2-methyl-4-o-tolylazophenyl)amide inhibits the reaction [the compound results in increased expression of CYP1B1 mRNA] (PMID 30324315)
- 2-methyl-2H-pyrazole-3-carboxylic acid (2-methyl-4-o-tolylazophenyl)amide inhibits the reaction [the compound results in increased expression of F3 mRNA] (PMID 30324315)
- 2-methyl-2H-pyrazole-3-carboxylic acid (2-methyl-4-o-tolylazophenyl)amide inhibits the reaction [the compound results in increased expression of F3 protein] (PMID 30324315)
- 3-(4-methylphenylsulfonyl)-2-propenenitrile inhibits the reaction [the compound results in increased expression of F3 mRNA] (PMID 30324315)
- 3-(4-methylphenylsulfonyl)-2-propenenitrile inhibits the reaction [the compound results in increased expression of F3 protein] (PMID 30324315)
- bisindolylmaleimide I inhibits the reaction [the compound results in increased expression of F3 mRNA] (PMID 30324315)
- bisindolylmaleimide I inhibits the reaction [the compound results in increased expression of F3 protein] (PMID 30324315)
- Dactinomycin inhibits the reaction [the compound results in increased expression of F3 mRNA] (PMID 30324315)
- SB 203580 inhibits the reaction [the compound results in increased expression of F3 mRNA] (PMID 30324315)
- SB 203580 inhibits the reaction [the compound results in increased expression of F3 protein] (PMID 30324315)
- 2-methyl-2H-pyrazole-3-carboxylic acid (2-methyl-4-o-tolylazophenyl)amide inhibits the reaction [the compound affects the localization of NFKB1 protein] (PMID 30324315)
- 3-(4-methylphenylsulfonyl)-2-propenenitrile inhibits the reaction [the compound affects the localization of NFKB1 protein] (PMID 30324315)
- SB 203580 inhibits the reaction [the compound affects the localization of NFKB1 protein] (PMID 30324315)

Effects on cell and tissue processes:
- the compound results in decreased cell growth, in Hepatocytes, Cells, Cultured (PMID 30639138)
- [aristolochic acid I affects cellular metabolic process] which results in increased abundance of the compound, in Kidney, Cell Line (PMID 33212167)
- [Cantharidin affects regulation of cellular metabolic process] which results in decreased abundance of the compound, in Hepatocytes, Cell Line (PMID 32726682)

Compound: indoleacetic acid (MeSH C030737)
